MNXR131892: alpha-galactosidase

Reaction: alpha-D-galactose (MNXM1364486) + beta-D-Galactosyl-1,4-beta-D-glucopyranose (MNXM163764) = alpha-D-Galp-(1->4)-alpha-D-Galp-(1->4)-beta-D-Glcp (MNXM735647) + H2O (WATER)
Not balanced or not checked.
Compounds:
- alpha-D-galactose (MNXM1364486; chebi:28061), C6H12O6, charge 0, SMILES OC[C@H]1O[C@H](O)[C@H](O)[C@@H](O)[C@H]1O
- beta-D-Galactosyl-1,4-beta-D-glucopyranose (MNXM163764; sabiorkM:28621)
- alpha-D-Galp-(1->4)-alpha-D-Galp-(1->4)-beta-D-Glcp (MNXM735647; chebi:59481), C18H32O16, charge 0, SMILES OC[C@H]1O[C@H](O[C@@H]2[C@H](O)[C@@H](O)[C@@H](O[C@H]3[C@H](O)[C@@H](O)[C@H](O)O[C@@H]3CO)O[C@@H]2CO)[C@H](O)[C@@H](O)[C@H]1O
- H2O (WATER; mnx:WATER), H2O, charge 0, SMILES [H]O[H]
EC numbers: 3.2.1.22 (alpha-galactosidase)

The same reaction in each source database:
- SABIO-RK 13261: H2O + Globotriose = alpha-D-Galactose + beta-D-Galactosyl-1,4-beta-D-glucopyranose
